GalNAc-GalNAc-(Rib-ol)-P-Glc-AATGal-PP-undecaprenol (cpd34383) in ModelSEED biochemistry

formula C90H151N4O32P3, charge -2, mass 1894.112; SMILES CC(=O)N[C@H]1[C@@H](O[C@H]2[C@@H](O)[C@@H](CO)O[C@@H](OC[C@H](O)[C@H](O)[C@H](O)COP(=O)([O-])OC[C@H]3O[C@@H](O[C@H]4[C@@H]([NH3+])[C@@H](C)O[C@@H](OP(=O)([O-])OP(=O)([O-])OC/C=C(/C)CC/C=C(/C)CC/C=C(/C)CC/C=C(/C)CC/C=C(/C)CC/C=C(/C)CC/C=C(/C)CC/C=C(/C)CC/C=C(\C)CC/C=C(\C)CCC=C(C)C)[C@@H]4NC(C)=O)[C@H](O)[C@@H](O)[C@@H]3O)[C@@H]2NC(C)=O)O[C@H](CO)[C@H](O)[C@@H]1O; InChIKey RQEAFBMKGINMCI-UMAOVAJJSA-L

Synonyms: N-acetyl-alpha-D-galactosaminyl-(1->3)-N-acetyl-beta-D-galactosaminyl-[6-O-(phosphoribitol)]-beta-D-glucosyl-(1->3)-2-acetamido-4-amino-2,4,6-trideoxy-beta-D-galactosyl-diphospho-ditrans,octacis-undecaprenol

MetaCyc CPD-19326

Formed in:
- GalNAc-(Rib-ol)-P-Glc-AATGal-PP-undecaprenol + UDP-GalNAc <=> UDP + H+ + GalNAc-GalNAc-(Rib-ol)-P-Glc-AATGal-PP-undecaprenol (rxn48437)
Consumed in:
- CDPcholine + GalNAc-GalNAc-(Rib-ol)-P-Glc-AATGal-PP-undecaprenol <=> CMP + H+ + (Chol-P-GalNAc)-GalNAc-(Rib-ol)-P-Glc-AATGal-PP-undecaprenol (rxn44837)